Pathway figure: M2 macrophage-derived apoptotic vesicles alleviate liver fibrosis via miR-1224-5p-mediated inhibition of the SP1/TGFB pathway in hepatic stellate cells
Paper: M2 macrophage-derived apoptotic vesicles alleviate liver fibrosis via miR-1224-5p-mediated inhibition of the SP1/TGF-β pathway in hepatic stellate cells. Ya Zhang, et al. J Nanobiotechnology. 2026;24(NA). PMC13020035, F1
Possible Homo sapiens genes, matched automatically to the figure's text: STS, SP1, SMAD2, SMAD3
Possible Mus musculus genes, matched automatically to the figure's text: Sts, Sp1, Smad2, Smad3

Caption: M2-apoVs ameliorate liver fibrosis by delivering miR-1224-5p to regulate hepatic stellate cells via the SP1/TGF-β/Smad pathway
